Caption: (a) The monomeric precursor of peptidoglycan, Lipid II, is synthesized and modified on the inner leaflet of the cytoplasmic membrane. It is then translocated by a flippase, and polymerized and crosslinked by peptidoglycan glycosyltransferase (PGT) and transpeptidase (TP) domains of penicillin-binding proteins (PBPs) respectively. The cell wall synthesis pathway is a target of multiple antibiotics. Moenomycin inhibits the PGT domain, beta-lactams inhibit the TP domain, and vancomycin binds to Lipid II. The acyl-enzyme intermediate formed on the catalytic serine during the transpeptidation reaction is depicted. The order of the Fem enzyme and GatD/MurT has not been experimentally established. (b) Structure of native S. aureus Lipid II.
Paper: Lipid II overproduction allows direct assay of transpeptidase inhibition by β-lactams. Yuan Qiao, et al. Nat Chem Biol. 2017 Jul;13(7):793-798. PMC5478438, F1
Pathway figure: Lipid II overproduction allows direct assay of transpeptidase inhibition by Beta-lactams
